Relations of Homo sapiens CDH9 in Comparative Toxicogenomics Database, through Pathway Commons
This database curates links between chemicals and genes. Its gene-to-gene pairs are inferred by rule, often only because both genes are linked to the same chemical, so the cited papers may not show a direct effect.

CDH9 has its expression controlled by NOG [PMID 27188386].
CDH9 is affected by 4,4'-sulfonyldiphenol [PMID 31601247]; CGP 52608 [PMID 28238834]; all-trans-retinoic acid [PMID 21934132]; atrazine [PMID 22378314]; belinostat [PMID 26272509, 27188386]; benzo[a]pyrene [PMID 27901495]; bisphenol A [PMID 31601247]; cadmium atom [PMID 35301059]; deguelin [PMID 19861542]; dorsomorphin [PMID 27188386]; entinostat [PMID 26272509, 27188386]; ethanol [PMID 23378141]; folic acid [PMID 23378141]; mercury dibromide [PMID 26272509, 27188386]; methylmercury chloride [PMID 28001369]; p-chloromercuribenzoic acid [PMID 26272509, 27188386]; rotenone [PMID 29955902]; trichostatin A [PMID 26272509, 27188386]; valproic acid [PMID 24383497, 28001369, 29154799]; vorinostat [PMID 26272509, 27188386].
CDH9 is in a complex with RORA.